Functional roles, each with the reactions it catalyses.

Pyruvate kinase (EC 2.7.1.40)
  rxn00148: ATP + Pyruvate <=> ADP + Phosphoenolpyruvate + H+

The SEED subsystem above is CBSS-288000.5.peg.1793.
Class: Clustering-based subsystems > Pyruvate kinase associated cluster